Curated chemical-gene interactions, Comparative Toxicogenomics Database
Organism: Rattus norvegicus

The compound results in increased expression of mRNA:
- Ddb1, HBB-Y, Rpl5, Sdha, Snrpa1 (PMID 14565619)

The compound results in decreased expression of mRNA:
- C1qbp, Caprin1, Eef1g, HBA-X (PMID 14565619)

The compound results in decreased expression of protein:
- Abcc2 (PMID 15554242)

Effects on cell and tissue processes:
- [bisphenol AF co-treated with the compound analog co-treated with bisphenol S co-treated with Methoxychlor] results in increased positive regulation of organ growth, in Uterus (PMID 27473340)
- the compound analog results in increased positive regulation of organ growth, in Uterus (PMID 27473340)
- the compound analog results in increased uterine epithelium development, in Uterus (PMID 27473340)
- the compound analog results in increased uterine gland development, in Uterus (PMID 27473340)

Compound: Dichloroethylenes (MeSH D004000)
